# MK-8245
Type: chemical
Organism: Homo sapiens
Identifier: CID:24988881

Targets:
1. MK-8245 (chemical) down-regulates SCD by chemical inhibition. Other